Organism: Chromobacterium violaceum ATCC 12472
Source: RegPrecise 3
Regulator type: Transcription factor
Regulation mode: repressor
Size: 7 genes in 4 operons
Method: comparative genomics reconstruction; positions are relative to the first gene's start codon

Regulated operons:
- norB. Sites: GATGTGCAATATATACATC at -85 (score 3.3); GATGCATGTATTCTGCATC at -59 (score 4.6). Genes: norB (CV3494): Nitric-oxide reductase (EC 1.7.99.7), quinol-dependent.
- nasA. Site: CATGCAAACCATATGCATG at -31 (score 5.5). Genes: nasA (CV2228): Nitrate/nitrite transporter.
- hmp-nsrR. Sites: CATGTATTATTTGAACATC at -96 (score 2.7); GATGTATTTTTTAAATATC at -32 (score 3.5). Genes: hmp (CV3488): Flavohemoprotein (Hemoglobin-like protein) (Flavohemoglobin) (Nitric oxide dioxygenase) (EC 1.14.12.17); nsrR (CV3487): Nitrite-sensitive transcriptional repressor NsrR.
- nirK-PF03781-PF02630. Site: CATGTATTAATTATGCATT at -74 (score 3.9). Genes: nirK (CV2007): Copper-containing nitrite reductase (EC 1.7.2.1); PF03781 (CV2008): Probable signal peptide protein; PF02630 (CV2009): Copper chaperone, SCO1/SenC family protein.

Regulon: NsrR2 regulon
Biological process: Nitrosative stress response
Effector: Nitric oxide
Regulator family: Rrf2
Regulator locus tag: CV3487
Regulog: NsrR2 - Various betaproteobacteria
